Reaction: ubiquinol-9 (MNXM1094084) + 1-pyrroline-2-carboxylate (MNXM957) = ubiquinone-9 (MNXM1363635) + D-proline (MNXM162989)
Mass and charge balanced.

The same reaction in each source database:
- ModelSEED: D-Proline + Ubiquinone-9 = ubiquinol(9) + 1-pyrroline 2-carboxylate

Names: RXN-11196.c.metaexp.CPD-9957_UBIQUINONE-9
EC numbers: 1.4.5.-
Source identifiers: ModelSEED rxn37042
MetaNetX MNXR182139
